Relations of Homo sapiens LINC00870 in Comparative Toxicogenomics Database, through Pathway Commons

LINC00870 is affected by Aflatoxin B2 alpha [PMID 30157460]; birabresib [PMID 35486664]; obeticholic acid [PMID 27939613].